2-amino-4,6-dinitrotoluene
Colinus virginianus, Comparative Toxicogenomics Database, MeSH C035208

2-amino-4,6-dinitrotoluene results in decreased expression of mRNA:
- CASP3, COL2A1, COL5A1, COL6A1, COL6A2, COL6A3 (PMID 26251320)

2-amino-4,6-dinitrotoluene results in increased expression of protein:
- COL4A2, HSPG2, LAMB1, LAMB2, LAMC2 (PMID 26251320)

2-amino-4,6-dinitrotoluene affects the expression of mRNA:
- ACACA, LDHA, ME1 (PMID 26251320)

2-amino-4,6-dinitrotoluene results in increased expression of mRNA:
- CDKN1B, GSTZ1, IGF1 (PMID 26251320)

2-amino-4,6-dinitrotoluene results in decreased expression of protein:
- CYP1A1, CYP3A7, PHB2 (PMID 26251320)
